Reaction: UDP (MNXM1102128) + H(+) (MNXM1) + soyasapogenol B-22-O-beta-D-glucoside (MNXM82509) = UDP-alpha-D-glucose (MNXM1364019) + soyasapogenol B (MNXM731989)
Mass and charge balanced.

The same reaction in each source database:
- MetaCyc: UDP-alpha-D-glucose + soyasapogenol B => soyasapogenol B-22-O-beta-D-glucoside + UDP + H+
- ModelSEED: UDP-glucose + Soyasapogenol B = UDP + 22-Glc-soyasapogenol B

Names: RXN-9037.c.metaexp.CPD-12575_CPD-9490
EC numbers: 2.4.1; 2.4.1.-
Source identifiers: MetaCyc RXN-19688, ModelSEED rxn37400
MetaNetX MNXR164416
